MNXR150267: R08436

Reaction: 3,4-dihydroxybenzaldehyde + tyramine = norbelladine
Not balanced or not checked.

The same reaction in each source database:
- ModelSEED rxn12083 (R08436): Tyramine + Protocatechualdehyde = Norbelladine
